Pathway: L-methionine biosynthesis via de novo pathway
Organism: Aliivibrio salmonicida (strain LFI1238) (Vibrio salmonicida (strain LFI1238))

Class: Amino-acid biosynthesis

Sub-pathway: O-succinyl-L-homoserine from L-homoserine
Step 1 of 1: Homoserine O-succinyltransferase, gene metAS (VSAL_I2499), UniProt B6EKK3, EC 2.3.1.46
  L-homoserine + succinyl-CoA = O-succinyl-L-homoserine + CoA [RHEA:22008]
  Location: Cytoplasm
  Function: Transfers a succinyl group from succinyl-CoA to L-homoserine, forming succinyl-L-homoserine.
  Evidence for the pathway: by sequence model
